PIB1, phosphatidylinositol-3-phosphate-binding ubiquitin-protein ligase (Saccharomyces cerevisiae S288c)
============================================================

Lipid-related gene in the LIPID MAPS Proteome Database (LMP006951). Gene ID 851908. UniProt Q06651.

Synonyms: -
EC Number: 6.3.2.-